# 16S rRNA (uracil1498-N3)-methyltransferase
KEGG ortholog K09761
Symbol: rsmE
EC: 2.1.1.193

Functional classification:
* KEGG Orthology (KO) > Brite Hierarchies > Protein families: genetic information processing > Ribosome biogenesis
* Enzymes > 2. Transferases > 2.1  Transferring one-carbon groups > 2.1.1  Methyltransferases > 2.1.1.193  16S rRNA (uracil1498-N3)-methyltransferase
* Ribosome biogenesis > Prokaryotic type > rRNA modification factors > 16S rRNA modification factors

Genes in model organisms:
* Arabidopsis thaliana (thale cress): AT1G50000
* Escherichia coli K-12 MG1655: rsmE
* Bacillus subtilis subsp. subtilis 168: yqeU
* Oryza sativa japonica (Japanese rice): 4333992
* Mycobacterium tuberculosis H37Rv: Rv2372c
* Pseudomonas aeruginosa PAO1: PA0419
* Synechocystis sp. PCC 6803: slr0722

Cross-references:
* COG: COG1385
* GO: 0070042

References:
* Basturea GN et al. Identification and characterization of RsmE, the founding member of a new RNA base methyltransferase family. RNA 12:426-34 (2006) PMID:16431987
